CAZyme families acting on fucoidan
==================================

Family to substrate map curated by dbCAN from CAZy.

GH107: endo-alpha-1,4-L-fucanase (EC 3.2.1.212); acts on fucoidan (brown algae)
GH168: endo-alpha-(1,3)-L-fucanase (EC 3.2.1.211); acts on sulfated fucans (algae)
GH174: fucoidan (Ib) endo-a-1,3-L-fucosidase (EC 3.2.1.-)
GH187: endo-a-1,3-L-fucanase activity of the Fun187A protein in Wenyingzhuangia aestuarii OF219 (EC 3.2.1.-); acts on sulfated fucans (algae)
PL43: fucoidan lyase (EC 4.2.2.-); acts on fucoidan (brown algae)
GH107: fucoidan endo-a-1,3-(2-sulfo)-fucosidase (EC 3.2.1.211)
GH168: fucoidan (Ib) endo-a-1,3-L-fucosidase (EC 3.2.1.-)